Pathway: 7,8-dihydroneopterin triphosphate biosynthesis
Organism: Staphylococcus aureus (strain USA300)

Class: Cofactor biosynthesis

Sub-pathway: 7,8-dihydroneopterin triphosphate from GTP
Step 1 of 1: GTP cyclohydrolase FolE2, gene folE2 (SAUSA300_0551), UniProt Q2FJ74, EC 3.5.4.16
  GTP + H2O = 7,8-dihydroneopterin 3'-triphosphate + formate + H(+) [RHEA:17473]
  Function: Converts GTP to 7,8-dihydroneopterin triphosphate.
  Evidence for the pathway: by sequence model
